Schematic view of TF functions extracellular and intracellular signaling
Tissue factor: newer concepts in thrombosis and its role beyond thrombosis and hemostasis. Giovanni Cimmino, et al. Cardiovasc Diagn Ther. 2018 Oct;8(5):581-593. PMC6232348, Figure 1

Schematic view of TF functions extracellular and intracellular signaling. As initiator of extrinsic coagulation pathway, TF binds other coagulation factors leading to clot formation. As “cellular receptor” it activates several intracellular signaling potentially involved in atherosclerotic disease development and progression. Binding FVIIa, TF activates PAR family members, modulating several cell phenomena such as differentiation, survival, proliferation, migration as well as angiogenesis. TF, tissue factor; PAR, protease activated receptor.
